Regulated entity: ADRB2
Type: protein
Organism: Homo sapiens
Identifier: P07550
Protein name: Beta-2 adrenergic receptor

Curated causal relations that act on it:
1. SLC9A3R1 (Na(+)/H(+) exchange regulatory cofactor NHE-RF1) up-regulates the activity of ADRB2 by binding.
  Evidence (PMID 9671706; in vitro): The Na+/H+ exchanger regulatory factor (NHERF) binds to the tail of the beta2-adrenergic receptor and plays a role in adrenergic regulation of Na+/H+ exchange. NHERF contains two PDZ domains, the first of which is required for its interaction with the beta2 receptor.
2. (R)-adrenaline (small molecule) up-regulates ADRB2 by chemical activation.
  Evidence (PMID 22863277; Homo sapiens): In contrast, stimulation of gs-coupled receptors by glucagon or epinephrine activates lats1/2 kinase activity, thereby inhibiting yap function.
3. (R)-salbutamol (chemical) up-regulates the activity of ADRB2 by chemical activation.
  Evidence (PMID 22182578; Homo sapiens): Salbutamol is a well-known β2 adrenoceptor (β2AR) partial agonist.   In order to gain insight, we carried out binding and functional assays for BCSDs in HEK-293T cells transfected with the human β2AR (hβ2AR). The transfected hβ2AR showed similar affinity for BCSDs and salbutamol
  Evidence (PMID 20590599; Cricetulus longicaudatus): Denopamine is the most selective ligand for β1-receptors, with regard to intrinsic activity and efficacy, and clenbuterol, procaterol, zinterol, AZ 40140d and salbutamol are more selective for the β2-adrenoceptor than the β1-adrenoceptor based on intrinsic activity and efficacy.
4. 2-(hydroxymethyl)-4-(1-hydroxy-2-{[6-(4-phenylbutoxy)hexyl]amino}ethyl)phenol (chemical) up-regulates the activity of ADRB2 by chemical activation.
  Evidence (PMID 20590599; Cricetulus longicaudatus): The affinity measurements (log KD values of −5.73, −9.26 and −6.33 for β1, β2 and β3, respectively), show that salmeterol has high affinity for the β2-adrenoceptor.
5. 8-hydroxy-5-[1-hydroxy-2-(propan-2-ylamino)butyl]-1H-quinolin-2-one (chemical) up-regulates the activity of ADRB2 by chemical activation.
  Evidence (PMID 20590599; Cricetulus longicaudatus): Denopamine is the most selective ligand for β1-receptors, with regard to intrinsic activity and efficacy, and clenbuterol, procaterol, zinterol, AZ 40140d and salbutamol are more selective for the β2-adrenoceptor than the β1-adrenoceptor based on intrinsic activity and efficacy.
6. Cy3-bifunctional dye zwitterion (chemical) up-regulates the activity of ADRB2 by chemical activation.
  Evidence (PMID 20590599; Cricetulus longicaudatus, CHO-K1 cell): Denopamine is the most selective ligand for β1-receptors, with regard to intrinsic activity and efficacy, and clenbuterol, procaterol, zinterol, AZ 40140d and salbutamol are more selective for the β2-adrenoceptor than the β1-adrenoceptor based on intrinsic activity and efficacy.
7. L-isoprenaline (chemical) up-regulates the activity of ADRB2 by chemical activation.
  Evidence (PMID 31160049; Homo sapiens; Ligand-GPCR dataset): Here we systematically quantified ligand-induced interactions between 148 GPCRs and all 11 unique G alpha subunit C-termini. For each receptor, we probed chimeric G alpha subunit activation via a transforming growth factor-alpha (TGF alpha) shedding response in HEK293 cells lacking endogenous Gq/11- and G12/13- signaling.   We defined positive coupling if any member of the subfamily scored LogRAi ≥ -1 and negative coupling if all of the members scored LogRAi < -1 (Figure 3A-B). ROC analysis gives AUC = 0.78 (Figure S4A) when considering high-confidence known coupling data and suggested a threshold of LogRAi ≥ -1.0 for defining true couplings.   The score associated to this interaction has a LogRAi ≥ -1.0.
8. N-[2-hydroxy-5-(1-hydroxy-2-{[1-(4-methoxyphenyl)propan-2-yl]amino}ethyl)phenyl]formamide (chemical) up-regulates the activity of ADRB2 by chemical activation.
  Evidence (PMID 20590599; Cricetulus longicaudatus, CHO-K1 cell): Thus, overall, salmeterol is a highly selective β2-adrenoceptor agonist because of its higher β2-affinity and not because of higher β2-intrinsic efficacy. A similar reasoning can be applied to formoterol, although this agonist has higher intrinsic efficacy at all three receptors (rank 6, 8 and 5 at β1, β2 and β3).
9. adrenaline (small molecule) up-regulates the activity of ADRB2 by chemical activation.
  Evidence (PMID 20590599; Cricetulus longicaudatus, CHO-K1 cell): Of the agonists studied here, there was a general trend that those with highest intrinsic efficacy were so across all three receptor subtypes (i.e. at the top of Tables 3–5, e.g. fenoterol, terbutaline, metaproterenol and adrenaline)
10. albuterol sulfate (chemical) up-regulates ADRB2 by chemical activation.
  Evidence (Other; Homo sapiens; Selleck)
11. arformoterol (chemical) up-regulates the activity of ADRB2 by chemical activation.
  Evidence (PMID 20655218; in vitro): Table 1. Human β2- and β1-adrenoceptor binding and calculated log D7.4 values for formoterol, indacaterol, salmeterol, S1319 and the representative library members 11–41
12. clenbuterol (chemical) up-regulates the activity of ADRB2 by chemical activation.
  Evidence (PMID 20590599; Cricetulus longicaudatus, CHO-K1 cell): Denopamine is the most selective ligand for β1-receptors, with regard to intrinsic activity and efficacy, and clenbuterol, procaterol, zinterol, AZ 40140d and salbutamol are more selective for the β2-adrenoceptor than the β1-adrenoceptor based on intrinsic activity and efficacy.
13. fenoterol (chemical) up-regulates the activity of ADRB2 by chemical activation.
  Evidence (PMID 20590599; Cricetulus longicaudatus, CHO-K1 cell): Finally, comparisons of the rank order of ligands for the three different receptors provide information about relative intrinsic efficacies. Fenoterol is a full and efficacious agonist at the β1-adrenoceptor, ranking third out of the agonists studied. It was also a full agonist at the β2- and β3-adrenoceptors with the highest intrinsic efficacy (i.e. top of Tables 4 and and5,5, rank 1).
14. isoprenaline (chemical) up-regulates the activity of ADRB2 by chemical activation.
  Evidence (PMID 8982677; Chlorocebus aethiops, COS-7 cell): K i values of the agonists for [~25I]iodocyanopindolol binding to the COS-7 cell membranes are shown in Table 1. In the membranes expressing one of the 13-adrenoceptor subtypes, both isoproterenol and T-0509 caused monophasic dis- placement of [~25I]iodocyanopindolol, suggesting a single binding site of the agonists.
15. metaproterenol (chemical) up-regulates the activity of ADRB2 by chemical activation.
  Evidence (PMID 20590599; Cricetulus longicaudatus, CHO-K1 cell): Of the agonists studied here, there was a general trend that those with highest intrinsic efficacy were so across all three receptor subtypes (i.e. at the top of Tables 3–5, e.g. fenoterol, terbutaline, metaproterenol and adrenaline)
  Evidence (PMID 19168263; in vitro): Synthesis, pharmacological and in silico evaluation of 1-(4-di-hydroxy-3,5-dioxa-4-borabicyclo[4.4.0]deca-7,9,11-trien-9-yl)-2-(tert-butylamino)ethanol, a compound designed to act as a β2 adrenoceptor agonist   After that, in vitro assays were carried out and the Kd value obtained for BR-AEA was compared with reported in vitro data for salbutamol and other well-known ligands.
16. olodaterol (chemical) up-regulates the activity of ADRB2 by chemical activation.
  Evidence (PMID 20371707; in vitro): In vitro, olodaterol showed a potent, nearly full agonistic response at the hbeta(2)-AR (EC(50) = 0.1 nM; intrinsic activity = 88% compared with isoprenaline) and a significant selectivity profile (241- and 2299-fold [corrected] against the hbeta(1)- and hbeta(3)-ARs, respectively).
17. procaterol (chemical) up-regulates the activity of ADRB2 by chemical activation.
  Evidence (PMID 20590599; Cricetulus longicaudatus, CHO-K1 cell): Denopamine is the most selective ligand for β1-receptors, with regard to intrinsic activity and efficacy, and clenbuterol, procaterol, zinterol, AZ 40140d and salbutamol are more selective for the β2-adrenoceptor than the β1-adrenoceptor based on intrinsic activity and efficacy.
18. terbutaline (chemical) up-regulates the activity of ADRB2 by chemical activation.
  Evidence (PMID 20590599; Cricetulus longicaudatus): Of the agonists studied here, there was a general trend that those with highest intrinsic efficacy were so across all three receptor subtypes (i.e. at the top of Tables 3–5, e.g. fenoterol, terbutaline, metaproterenol and adrenaline)
19. vilanterol (chemical) up-regulates the activity of ADRB2 by chemical activation.
  Evidence (PMID 20462258; Cricetulus longicaudatus): A series of saligenin β2 adrenoceptor agonist antedrugs having high clearance were prepared by reacting a protected saligenin oxazolidinone with protected hydroxyethoxyalkoxyalkyl bromides, followed by removal of the hydroxy-protecting group, alkylation, and final deprotection. The compounds were screened for β2, β1, and β3 agonist activity in CHO cells.   Compound 13f had high potency, selectivity, fast onset, and long duration of action in vitro and was found to have long duration in vivo
20. EGLN3 (Prolyl hydroxylase EGLN3) stabilizes ADRB2 by hydroxylation at Pro395 (VGHQGTVpSDNIDSQ), Pro382 (KLLCEDLpGTEDFVG).
  Evidence (PMID 19584355; Homo sapiens, HEK-293 cell): We further show that the interaction of pVHL with beta(2)AR is dependent on proline hydroxylation (proline-382 and -395) and that the dioxygenase EGLN3 interacts directly with the beta(2)AR to serve as an endogenous beta(2)AR prolyl hydroxylase. Under hypoxic conditions, receptor hydroxylation and subsequent ubiquitylation decrease dramatically, thus attenuating receptor degradation and down-regulation.
21. ARRB2 (Beta-arrestin-2) down-regulates the activity of ADRB2 by binding.
  Evidence (PMID 2163110; in vitro): The protein, termed beta-arrestin, was expressed and partially purified. It inhibited the signaling function of beta ARK-phosphorylated beta-adrenergic receptors by more than 75 percent, but not that of rhodopsin. It is proposed that beta-arrestin in concert with beta ARK effects homologous desensitization of beta-adrenergic receptors
22. atenolol (chemical) down-regulates the activity of ADRB2 by chemical inhibition.
  Evidence (PMID 10079020; Cricetulus longicaudatus, CHO cell): In our CHO cells transfected with the human β1- and β2-adrenoceptors, the binding affinities of atenolol, metoprolol, betaxolol and practolol correlate with previously published β1- (P=0.03) and β2-adrenoceptor (P=0.03) binding affinities in human lung tissue
23. propranolol (chemical) down-regulates the activity of ADRB2 by chemical inhibition.
  Evidence (PMID 10079020; Cricetulus longicaudatus): Similarly, the binding affinities of ICI 118–551, CGP 20712A, propranolol, bupranolol and CGP 12177 for human β1-, β2- and β3-adrenoceptors correlate with their affinities at human β1- (P=0.04), β2- (P=0.01)
24. AKT (protein family: AKT1, AKT2, AKT3) down-regulates ADRB2 by phosphorylation at Ser345 (ELLCLRRsSLKAYGN), Ser346 (LLCLRRSsLKAYGNG).
  Evidence (PMID 11809767; Homo sapiens): Akt mediates sequestration of the beta(2)-adrenergic receptor in response to insulin. Phosphorylation studies of the c-terminal cytoplasmic domain of the beta(2)-adrenergic receptor by akt in vitro identified ser(345) and ser(346) within a consensus motif for akt phosphorylation.
25. AKT1 (RAC-alpha serine/threonine-protein kinase) down-regulates ADRB2 by phosphorylation at Ser345 (ELLCLRRsSLKAYGN), Ser346 (LLCLRRSsLKAYGNG).
  Evidence (PMID 11809767; Homo sapiens): Akt mediates sequestration of the beta(2)-adrenergic receptor in response to insulin. Phosphorylation studies of the c-terminal cytoplasmic domain of the beta(2)-adrenergic receptor by akt in vitro identified ser(345) and ser(346) within a consensus motif for akt phosphorylation.
26. INSR (Insulin receptor) down-regulates the activity of ADRB2 by phosphorylation at Tyr132 (CVIAVDRyFAITSPF), Tyr350 (RRSSLKAyGNGYSSN), Tyr141 (AITSPFKyQSLLTKN), Tyr354 (LKAYGNGySSNGNTG).
  Evidence (PMID 8557631; Cricetulus griseus, CHO cell): Insulin (10 nM)-stimulated rIR-catalyzed phosphorylation of β2-adrenergic receptor peptides was found prominently in peptides L339 (Tyr350 and Tyr354), T362 (Tyr364), and to a lesser extent peptides Y132 (Tyr132 and Tyr141), and I135 (Tyr141). G-protein-linked receptors and intrinsic tyrosine-kinase growth receptors represent two prominent modalities in cell signaling. Cross-regulation among members of both receptor superfamilies has been reported, including the counter-regulatory effects of insulin on β-adrenergic catecholamine action. Cells stimulated by insulin show loss of function and increased phosphotyrosine content of β2-adrenergic receptors.
27. PRKCD (Protein kinase C delta type) down-regulates the activity of ADRB2 by phosphorylation at Ser346 (LLCLRRSsLKAYGNG), Ser262 (GHGLRRSsKFCLKEH), Ser345 (ELLCLRRsSLKAYGN), Ser261 (TGHGLRRsSKFCLKE).
  Evidence (PMID 1848190; in vitro): We investigate the role of the beta 2-adrenergic receptor phosphorylation by protein kinase C in this regulatory process. Mutation of the serine-261, -262, -344 and -345 of the beta 2-adrenergic receptor prevented the phorbol-ester-induced phosphorylation of the receptor. This mutation also abolished the phorbol-ester-induced decrease in high-affinity agonist binding and potency of the beta 2-adrenergic receptor. We suggest that protein kinase C mediated phosphorylation of the receptor promotes its functional uncoupling.
28. GRK5 (G protein-coupled receptor kinase 5) acts, with unknown effect, on ADRB2 by phosphorylation at Ser407 (DSQGRNCsTNDSLL), Ser396 (GHQGTVPsDNIDSQG), Ser411 (RNCSTNDsLL), Ser401 (VPSDNIDsQGRNCST), Thr393 (DFVGHQGtVPSDNID), Thr384 (LCEDLPGtEDFVGHQ).
  Evidence (PMID 8662852; in vitro): we report the identification of the sites of GRK2- and GRK5-mediated beta2AR phosphorylation. six are phosphorylated by GRK5 (Thr-384, Thr-393, Ser-396, Ser-401, Ser-407, and Ser-411).